Curated chemical-gene interactions, Comparative Toxicogenomics Database
Organism: Rattus norvegicus

The compound results in increased expression of protein:
- Ccs (PMID 12832419)

The compound results in increased stability of protein:
- Ccs (PMID 12832419)

Interactions in context:
- benzyloxycarbonylleucyl-leucyl-leucine aldehyde inhibits the reaction [[Copper Sulfate co-treated with the compound] results in increased degradation of CCS protein] (PMID 12832419)
- [Copper Sulfate co-treated with the compound] results in increased degradation of CCS protein (PMID 12832419)
- Copper Sulfate inhibits the reaction [the compound results in increased expression of CCS protein] (PMID 12832419)
- lactacystin inhibits the reaction [[Copper Sulfate co-treated with the compound] results in increased degradation of CCS protein] (PMID 12832419)

Compound: 2,3,2-tetramine (MeSH C022177)
